RHEA:49988: acetone monooxygenase (methyl acetate-forming)

Enzyme classification: EC 1.14.13.226, acetone monooxygenase (methyl acetate-forming)
Equation: acetone + NADPH + O2 + H(+) = methyl acetate + NADP(+) + H2O
Participants:
- acetone: CHEBI:15347; formula C3H6O, charge 0; SMILES CC(C)=O
- NADPH [NADPH(4−)]: CHEBI:57783; formula C21H26N7O17P3, charge -4; SMILES NC(=O)C1=CN([C@@H]2O[C@H](COP(=O)([O-])OP(=O)([O-])OC[C@H]3O[C@@H](n4cnc5c(N)ncnc54)[C@H](OP(=O)([O-])[O-])[C@@H]3O)[C@@H](O)[C@H]2O)C=CC1
- O2 [dioxygen]: CHEBI:15379; formula O2, charge 0; SMILES O=O
- H(+) [hydron]: CHEBI:15378; formula H, charge 1; SMILES [H+]
- methyl acetate: CHEBI:77700; formula C3H6O2, charge 0; SMILES COC(C)=O
- NADP(+) [NADP(3−)]: CHEBI:58349; formula C21H25N7O17P3, charge -3; SMILES NC(=O)c1ccc[n+]([C@@H]2O[C@H](COP(=O)([O-])OP(=O)([O-])OC[C@H]3O[C@@H](n4cnc5c(N)ncnc54)[C@H](OP(=O)([O-])[O-])[C@@H]3O)[C@@H](O)[C@H]2O)c1
- H2O [water]: CHEBI:15377; formula H2O, charge 0; SMILES O
Reaction SMILES (left to right): CC(C)=O.NC(=O)C1=CN([C@@H]2O[C@H](COP(=O)([O-])OP(=O)([O-])OC[C@H]3O[C@@H](N4C=NC5=C4N=CN=C5N)[C@H](OP(=O)([O-])[O-])[C@@H]3O)[C@@H](O)[C@H]2O)C=CC1.O=O.[H+]>>COC(C)=O.NC(=O)C1=CC=C[N+]([C@@H]2O[C@H](COP(=O)([O-])OP(=O)([O-])OC[C@H]3O[C@@H](N4C=NC5=C4N=CN=C5N)[C@H](OP(=O)([O-])[O-])[C@@H]3O)[C@@H](O)[C@H]2O)=C1.[H]O[H]
Status: approved, chemically balanced.
Cross-references: MetaCyc RXN-17567; KEGG R10704

Enzymes curated in Swiss-Prot (1 proteins, 1 organisms):
- Gordonia sp. (strain TY-5): acmA, Acetone monooxygenase (methyl acetate-forming) (A1IHE6; physiological direction left-to-right; experimental; PMID:17071761, PMID:30392152)

Literature: PMID:17071761
